Pathway figure: Ciliated cell differentiation into goblet cells requires 2 signals
Paper: Mucus in chronic airway diseases:  sorting out the sticky details. Lauren Cohn. J Clin Invest. 2006 Feb 1;116(2):306-308. PMC1359062, F1
Automatic matches of the figure's words to Homo sapiens gene names (unchecked): EGF, TGFA, EGFR, STAT6
Automatic matches of the figure's words to Mus musculus gene names (unchecked): Egf, Tgfa, Egfr, Stat6

Caption: Ciliated cell differentiation into goblet cells requires 2 signals. Tyner et al. (), using a mouse model of Sendai virus infection, propose that the induction of a chronic mucus-producing airway epithelium requires 2 signals. Signal 1 activates the EGFR on ciliated cells and induces EGFR phosphorylation and activation of PI3K/Akt. This pathway leads to inhibition of ciliated cell apoptosis. Ciliated cells that survive can respond to signal 2: IL-13 binding to its receptor. Upon IL-13 receptor (IL-13R) activation and STAT6 signaling, ciliated cells begin to produce mucins (including those encoded by MUC5AC), which are contained within mucous secretions, and lose their ciliated cell surface, taking on features of mucus-producing goblet cells. It also appears that other epithelial cells, such as Clara cells, can differentiate into goblet cells. Thus, the airway epithelium is driven to become a mucus-producing organ, presumably to enhance host defense. In some diseases, such as asthma, this response may be misdirected. Airway tissue from human asthmatics exhibits EGFR activation on ciliated cells, and mucus appears to be induced by IL-13, suggesting that this may also be an important pathway for mucous induction in humans, yet it remains unclear whether other pathways of mucous induction are active in chronic airway diseases.
